D-xylose transport system substrate-binding protein
KEGG ortholog K10543
Symbol: xylF

[Pathways]
- ABC transporters (map02010)

[Functional classification]
- KEGG Orthology (KO) > Brite Hierarchies > Protein families: signaling and cellular processes > Transporters
- Transporters > ABC transporters, prokaryotic type > Saccharide, polyol, and lipid transporters > D-Xylose transporter

[Genes in model organisms]
- Escherichia coli K-12 MG1655: xylF

[Cross-references]
- COG: COG4213
- TC: 3.A.1.2.4 3.A.1.2.24 3.A.1.2.26

[References]
- Sumiya M et al. Molecular genetics of a receptor protein for D-xylose, encoded by the gene xylF, in Escherichia coli. Receptors Channels 3:117-28 (1995) PMID:8581399
- Song S and Park C. Utilization of D-ribose through D-xylose transporter. FEMS Microbiol Lett 163:255-61 (1998) PMID:9673030
